Organism: Saccharomyces cerevisiae S288C
Source: YeastCyc 27.5

Reactions in order:
1. choline + ATP => H+ + phosphocholine + ADP (EC 2.7.1.32)
   enzyme: bifunctional choline kinase/ethanolamine kinase, encoded by EKI1 (YDR147W)
   enzyme: choline kinase, encoded by CKI1 (YLR133W); cofactors: Mg2+; inhibited by ADP, Hg2+, Cu2+; Km ATP 90 µM, choline 270 µM; evidence: experimental, PMID 9506987. Note: Activity was absolutely dependent on Mg2+ and Mn2+ Co2+ and Ca2+ could not substitute. Activity was labile above 30 °C. The reaction was reversible in vitro, with the reverse direction favored. The activity showed saturation kinetics with respect to choline, but positive cooperative kinetics with respect to ATP. Kinetic analysis indicated that the enzyme utilizes a sequential Bi Bi reaction mechanism. ethanolamine was a poor substrate and a poor inhibitor of enzyme activity. Inhibition of activity by ADP was shown to occur by a complex mechanism with respect to ATP and choline. It was suggested that regulation by ATP and ADP may be physiologically relevant [PMID 9506987].
2. H+ + phosphocholine + CTP => CDP-choline + diphosphate (EC 2.7.7.15)
   enzyme: choline-phosphate cytidylyltransferase, encoded by PCT1 (YGR202C); Km CTP 1420 µM, phosphocholine 800 µM; kcat phosphocholine 31.3 /s; evidence: experimental, PMID 11162399. Note: The purified, delipidated enzyme was activated by lipid vesicles containing a 1:1 molar ratio of phosphatidylcholine:oleate. The kinetic parameters shown here are for lipid-activated enzyme. Lipid activation resulted in an increase in the Kcat value [PMID 11162399].
3. a 1,2-diacyl-sn-glycerol + CDP-choline => a phosphatidylcholine + CMP + H+ (EC 2.7.8.2)
   enzyme: diacylglycerol cholinephosphotransferase, encoded by EPT1 (YHR123W)
   enzyme: diacylglycerol cholinephosphotransferase, encoded by CPT1 (YNL130C); cofactors: a phospholipid; activated by Mg2+; inhibited by decylglucoside, CMP, octyl β-D-glucopyranoside; Km CDP-choline 110 µM; evidence: experimental, PMID 1847919. Note: The activity of this enzyme was studied in membrane preparations using a mixed micellar assay containing enzyme, detergent (Triton X-100) and lipid substrate. Phospholipid and divalent metal ions were absolutely required as cofactors. The enzyme was relatively specific for CDP-choline and CDP-N-dimethylethanolamine as substrates. 1,2-dioctanoylglycerol was not a substrate. a ceramide was not a substrate when used in combination with CDP-choline [PMID 1847919].

Genes (5): EKI1, CKI1, PCT1, EPT1, CPT1

This is the pathway phosphatidylcholine biosynthesis I

Identifier: PWY3O-450
Synonyms: CDP-choline pathway; Kennedy pathway
Pathway class: Phosphatidylcholine Biosynthesis
Evidence: author statement, computational
References: PMID 16807089
